cell cycle control protein 50
KEGG ortholog K26935
Symbol: TMEM30, CDC50

[Pathways]
  Efferocytosis (map04148)

[Genes in model organisms]
  Homo sapiens (human): CDC50B, CDC50A
  Mus musculus (house mouse): Cdc50b, Cdc50a, Cdc50c
  Drosophila melanogaster (fruit fly): Cdc50
  Caenorhabditis elegans (nematode): chat-1
  Saccharomyces cerevisiae (budding yeast): CDC50, LEM3
  Arabidopsis thaliana (thale cress): AT1G16360, AT1G54320, ALIS5, ALIS1, AT5G46150
  Rattus norvegicus (rat): Tmem30c, Cdc50a, Cdc50b
  Danio rerio (zebrafish): cdc50ab, cdc50aa, cdc50c, tmem30b
  Schizosaccharomyces pombe (fission yeast): mug89
  Oryza sativa japonica (Japanese rice): 4328458, 4331429, 4334345, 4339407, 4341775

[Cross-references]
  COG: COG5035
  GO: 0015247
  TC: 8.A.27.1

[References]
  Bryde S et al. CDC50 proteins are critical components of the human class-1 P4-ATPase transport machinery. J Biol Chem 285:40562-72 (2010) doi:10.1074/jbc.M110.139543
